# elongation factor G (fusA1, PA4266)

Organism: Pseudomonas aeruginosa PAO1
Location: Outer Membrane Vesicle
General function: cellular protein metabolic process, translational elongation, translation
Specific function: GTPase activity, GTP binding, translation elongation factor activity

## Gene Ontology
Component: intracellular
Function: GTPase activity; GTP binding; translation elongation factor activity
Process: cellular protein metabolic process; translational elongation; translation